NANOG (Nanog homeobox)
Homo sapiens, TRRUST v2

Content: regulatory links found by sentence-based text mining and checked by hand

Activated targets (7):
- KDR (kinase insert domain receptor): PMID 21119109
- YES1 (YES proto-oncogene 1, Src family tyrosine kinase): PMID 22378194
- FGF4 (fibroblast growth factor 4): PMID 22378194
- POU5F1 (POU class 5 homeobox 1): PMID 22378194
- KLF2 (KLF transcription factor 2): PMID 22378194
- MTF2 (metal response element binding transcription factor 2): PMID 22378194
- SOX1 (SRY-box transcription factor 1): PMID 22378194

Repressed targets (10):
- GATA2 (GATA binding protein 2): PMID 15983365
- GATA6 (GATA binding protein 6): PMID 15983365
- CDC25A (cell division cycle 25A): PMID 17761754, 19139263
- CGA (glycoprotein hormones, alpha polypeptide): PMID 15983365
- AFP (alpha fetoprotein): PMID 15983365
- LXN (latexin): PMID 23364479
- GATA4 (GATA binding protein 4): PMID 15983365
- CDX2 (caudal type homeobox 2): PMID 15983365
- LAMB1 (laminin subunit beta 1): PMID 15983365
- CDK6 (cyclin dependent kinase 6): PMID 17761754, 19139263

Targets, direction not stated (6):
- CCND1 (cyclin D1): PMID 22381696
- DKK1 (dickkopf Wnt signaling pathway inhibitor 1): PMID 19148141
- GDF3 (growth differentiation factor 3): PMID 22963770
- L1TD1 (LINE1 type transposase domain containing 1): PMID 22162396
- NODAL (nodal growth differentiation factor): PMID 23474366
- SEMA6A (semaphorin 6A): PMID 17671748
